Participants:
- sn-glycerol 3-phosphate [sn-glycerol 3-phosphate(2−)] (inside): CHEBI:57597; formula C3H7O6P, charge -2; SMILES O=P([O-])([O-])OC[C@H](O)CO
- sn-glycerol 3-phosphate [sn-glycerol 3-phosphate(2−)] (outside): CHEBI:57597; formula C3H7O6P, charge -2; SMILES O=P([O-])([O-])OC[C@H](O)CO
Reaction SMILES (left to right): O=P([O-])([O-])OC[C@H](O)CO>>O=P([O-])([O-])OC[C@H](O)CO
Status: approved, transport across a membrane, chemically balanced.

Enzymes curated in Swiss-Prot (2 proteins, 2 organisms):
- Saccharomyces cerevisiae (strain ATCC 204508 / S288c) (Baker's yeast): GIT1, Glycerophosphoinositol transporter 1 (P25346; physiological direction right-to-left; experimental; PMID:20133652)
- Schizosaccharomyces pombe (strain 972 / ATCC 24843) (Fission yeast): tgp1, Plasma membrane glycerophosphodiester transmembrane transporter Tgp1 (O94342; physiological direction right-to-left; by similarity)

These participants make up RHEA:34967: sn-glycerol 3-phosphate(in) = sn-glycerol 3-phosphate(out)
